Hydrogenobyrinate diamide (cpd03913) in ModelSEED biochemistry

formula C45H58N6O12-4, charge -4, mass 874.0; SMILES C/C1=C2/N[C@H]([C@H](CC(=O)[O-])[C@@]2(C)CCC(=O)[O-])[C@]2(C)N=C(/C(C)=C3\N=C(/C=C4\[NH+]=C1[C@@H](CCC(=O)[O-])C4(C)C)[C@@H](CCC(=O)[O-])[C@]3(C)CC(N)=O)[C@@H](CCC(=O)[O-])[C@]2(C)CC(N)=O; InChIKey BYLRAQWTUVCQLV-BRPYDKQXSA-J

Synonyms: Hydrogenobyrinate a,c diamide; Hydrogenobyrinic acid a,c-diamide; hydrogenobyrinate a,c-diamide; hydrogenobyrinic acid a,c-diamide

KEGG C06503; MetaCyc CPD-688; BiGG hgbam

Formed in:
- 2 H2O + 2 ATP + 2 L-Glutamine + Hydrogenobyrinate <=> 2 ADP + 2 Phosphate + 2 L-Glutamate + 2 H+ + Hydrogenobyrinate diamide (rxn06887, EC 6.3.5.9)
- H2O + 2 ATP + 2 L-Glutamine + Hydrogenobyrinate <=> 2 ADP + PPi + 2 L-Glutamate + H+ + Hydrogenobyrinate diamide (rxn11544)
Consumed in:
- 2 Phosphate + Hydrogenobyrinate diamide => 2 H2O + 2 ATP + 2 L-Glutamine + Hydrogenobyrinate (rxn03539, EC 6.3.5.9)
- H2O + ATP + Co2+ + Hydrogenobyrinate diamide <=> ADP + Phosphate + 2 H+ + Cob(II)yrinate diamide (rxn03542, EC 6.6.1.2)
- H2O + ATP + NADH + Co2+ + Hydrogenobyrinate diamide <=> NAD + ADP + Phosphate + 2 H+ + Cob(II)yrinate diamide (rxn13839)